# Emixustat hydrochloride (USAN)
KEGG drug D10363

Properties
Formula: C16H25NO2. HCl
Exact mass: 299.1652
Mol weight: 299.83

Efficacy
Aging-related macular degeneration therapeutic agent, Visual cycle modulator

Comment
Dry age-related macular degeneration

Cross-references
CAS: 1141934-97-5
PubChem: 172232456
